A KEGG ortholog group

Functional classification:
KEGG Orthology (KO) > Not Included in Pathway or Brite > Unclassified: metabolism > Enzymes with EC numbers

This ortholog is NADH oxidoreductase Hcr.
KEGG ortholog K11933
Symbol: hcr
EC: 1.-.-.-

Genes in model organisms:
Escherichia coli K-12 MG1655: hcr

Cross-references:
COG: COG1018
